SynGO synapse annotation of Gabra6
GO-CAM causal activity model. Organism: Rattus norvegicus.
Rationale: Comment: The GABRA6 expression is restricted to cerebellar granule cells and the lineage-related cochlear nucleus granule cells. Literal: - "An enrichment of immunoparticles for the alpha6 subunit was observed in synaptic junctions between Golgi cell terminals and granule cell dendrites using antibodies to both the C-terminal (Figs. 3, 5) and the N-terminal domains of the subunit (Figs. 3, 4). Particles could be present along the entire length of the synaptic specialization with an abrupt decrease in labeling outside the synapses (Figs. 3-5)." - "Surprisingly, immunoreactivity for the alpha6 subunit was als observed in asymmetrical synapses between the glutamatergic mossy fiber terminals and granule cell dendrites (Figs. 3-5). Regardless of whether antibodies to the C-terminal (Figs. 3, 5) or the N-terminal (Fig. 3) regions of the subunit were used for postembedding localization, an enrichment of immunoparticles was detected in many mossy synapses.". Experimental description: "Nine female Wistar rats (120-200 gm) were anesthetized ..."

Annotated activities:
1. activity of Gabra6 [PMID 8613776]
   occurs in: postsynaptic specialization membrane (part of hippocampal mossy fiber to CA3 synapse) [PMID 8613776]
2. activity of Gabra6 [PMID 8613776]
   occurs in: postsynaptic specialization membrane (part of cerebellar Golgi cell to granule cell synapse) [PMID 8613776]

Gene products: Gabra6